Reaction: NADH + naphthalene + H(+) + O2 = 2-naphthol + NAD(+) + H2O
Mass and charge balanced.
Compounds:
- NADH (MNXM10; chebi:57945), C21H27N7O14P2, charge -2, SMILES NC(=O)C1=CN([C@@H]2O[C@H](COP(=O)([O-])OP(=O)([O-])OC[C@H]3O[C@@H](N4C=NC5=C4N=CN=C5N)[C@H](O)[C@@H]3O)[C@@H](O)[C@H]2O)C=CC1
- naphthalene (MNXM1363334; chebi:16482), C10H8, charge 0, SMILES C1=CC=C2C=CC=CC2=C1
- H(+) (MNXM1; mnx:PROTON), H, charge 1, SMILES [H+]
- O2 (MNXM735438; chebi:15379), O2, charge 0, SMILES O=O
- 2-naphthol (MNXM4973; chebi:10432), C10H8O, charge 0, SMILES OC1=CC=C2C=CC=CC2=C1
- NAD(+) (MNXM8; chebi:57540), C21H26N7O14P2, charge -1, SMILES NC(=O)C1=CC=C[N+]([C@@H]2O[C@H](COP(=O)([O-])OP(=O)([O-])OC[C@H]3O[C@@H](N4C=NC5=C4N=CN=C5N)[C@H](O)[C@@H]3O)[C@@H](O)[C@H]2O)=C1
- H2O (WATER; mnx:WATER), H2O, charge 0, SMILES [H]O[H]

The same reaction in each source database:
- MetaCyc: naphthalene + dioxygen + NADH + H+ => 2-naphthol + H2O + NAD+

Names: toluene 4-monooxygenase
EC numbers: 1.14.13.236 (toluene 4-monooxygenase)
Source identifiers: MetaCyc RXN-23323
MetaNetX MNXR199971
